Pyridoxine 5'-phosphate biosynthesis in Niallia circulans (Bacillus circulans)

Class: Cofactor biosynthesis

Sub-pathway: pyridoxine 5'-phosphate from D-erythrose 4-phosphate
Step 3 of 5: Phosphoserine aminotransferase, gene serC, UniProt Q59196, EC 2.6.1.52
  O-phospho-L-serine + 2-oxoglutarate = 3-phosphooxypyruvate + L-glutamate [RHEA:14329] PMID:8695645
  4-(phosphooxy)-L-threonine + 2-oxoglutarate = (R)-3-hydroxy-2-oxo-4-phosphooxybutanoate + L-glutamate [RHEA:16573] PMID:8695645
  Cofactors: pyridoxal 5'-phosphate
  Location: Cytoplasm
